Other reactions (part 1 of 36)

ModelSEED model template for mycobacteria. Each reaction is followed by the functional roles that bring it into a model.

O2 + 2 2-Nitropropane <=> 2 Nitrite + 2 Acetone (rxn00019; gapfilling)
Benzoin <=> 2 Benzaldehyde (rxn00021; conditional)
2 Melitose <=> Sucrose + 1F-alpha-D-Galactosylraffinose (rxn00031; conditional)
2 Hydantoin-propionate <=> O2 + 2 4-Imidazolone-5-propanoate (rxn00050; gapfilling)
3 S-Adenosyl-L-methionine <=> 4 H+ + 3 5-Methylthioadenosine + Nicotianamine (rxn00055; conditional)
2 H2O + ATP <=> 2 Phosphate + AMP + 2 H+ (rxn00061; conditional)
H2O + ATP + H+ <=> NH3 + ITP (rxn00064; conditional)
NAD + 2 CoA <=> NADH + H+ + CoA-disulfide (rxn00067; conditional)
NAD + 2 GSH <=> NADH + H+ + Oxidized glutathione (rxn00070; conditional)
ATP + NADH <=> NADPH + ADP + H+ (rxn00078; conditional)
  requires: NADH kinase (EC 2.7.1.86)
NADPH + 2 Ferricytochrome <=> NADP + H+ + 2 Ferrocytochrome (rxn00079; conditional)
  requires: NADPH---hemoprotein reductase (EC 1.6.2.4)
NADPH + H2O2 + H+ <=> 2 H2O + NADP (rxn00084; conditional)
  requires: NADPH peroxidase (EC 1.11.1.2)
H2O + ADP + H+ <=> NH3 + IDP (rxn00093; conditional)
ATP + PPi <=> ADP + Triphosphate (rxn00104; gapfilling)
H2O + S-Adenosyl-L-methionine <=> H+ + 5-Methylthioadenosine + L-Homoserine (rxn00125; conditional)
S-Adenosyl-L-methionine <=> 5-Methylthioadenosine + 2-Aminobutan-4-olide (rxn00129; conditional)
H2O + P1,P2-Bis(5'-adenosyl) triphosphate <=> ADP + AMP + 2 H+ (rxn00135; gapfilling)
H2O + S-Adenosyl-homocysteine + H+ <=> NH3 + S-Inosyl-L-homocysteine (rxn00142; conditional)
H2O + H+ + 2,3-Diaminopropionate <=> 2 NH3 + Pyruvate (rxn00144; conditional)
H2O + H+ + O-Carbamoyl-L-serine <=> CO2 + 2 NH3 + Pyruvate (rxn00158; conditional)
erythro-3-Hydroxy-L-aspartate <=> NH3 + Oxaloacetate (rxn00253; conditional)
H2O + NAD + Glycine <=> NADH + NH3 + Glyoxalate + H+ (rxn00268; conditional)
H2O + NAD + N-(Carboxymethyl)-D-alanine <=> NADH + Pyruvate + Glycine + H+ (rxn00271; conditional)
H2O + NAD + Alanopine <=> NADH + Pyruvate + L-Alanine + H+ (rxn00280; conditional)
erythro-3-Hydroxy-L-aspartate <=> Glycine + Glyoxalate (rxn00335; conditional)
  requires: L-erythro-3-hydroxyaspartate aldolase (EC 4.1.3.14)
H2O + S-Succinylglutathione <=> Succinate + GSH + H+ (rxn00352; conditional)
H2O + L-Serine O-sulfate <=> NH3 + Pyruvate + Sulfate + H+ (rxn00382; conditional)
H2O + D-Glucose 6-sulfate <=> D-Glucose + Sulfate + H+ (rxn00384; conditional)
H2O + H+ + N-Acyl-L-aspartate <=> L-Aspartate + Carboxylic acid (rxn00390; conditional)
H2O + O2 + N6-Methyl-L-lysine <=> H2O2 + L-Lysine + Formaldehyde (rxn00434; conditional)
  requires: N6-methyl-lysine oxidase (EC 1.5.3.4)
H2O + NADP + N5-(L-1-Carboxyethyl)-L-ornithine <=> NADPH + Pyruvate + Ornithine + H+ (rxn00466; conditional)
H2O + L-Tryptophanamide <=> NH3 + L-Tryptophan (rxn00481; conditional)
NADPH + O2 + 3-Oxopropionyl-CoA <=> H2O + NADP + Malonyl-CoA (rxn00535; gapfilling)
H2O + D-Fructose 2,6-bisphosphate <=> Phosphate + D-fructose-6-phosphate (rxn00550; conditional)
H2O + Glycocyamine <=> Glycine + Urea (rxn00561; conditional)
H2O + N-Amidino-L-aspartate <=> L-Aspartate + Urea (rxn00563; conditional)
NADP + trans-1,2-Dihydrobenzene-1,2-diol <=> NADPH + H+ + Catechol (rxn00585; conditional)
  requires: trans-1,2-dihydrobenzene-1,2-diol dehydrogenase (EC 1.3.1.20)
H2O + Glycerophosphodiester <=> Alcohol + H+ + Glycerol-3-phosphate (rxn00622; conditional)
  requires: glycerophosphodiester phosphodiesterase (EC 3.1.4.46)
H2O + NAD + beta-Alanopine <=> NADH + Pyruvate + H+ + beta-Alanine (rxn00655; conditional)
H2O + 3-Guanidinopropanoate <=> Urea + beta-Alanine (rxn00662; conditional)
CoA + H+ + beta-Alanine <=> H2O + beta-Alanyl-CoA (rxn00663; gapfilling)
Phosphate + Laminariaceae <=> D-Glucose + Glucose-1-phosphate (rxn00699; conditional)
H+ + Uracil 5-carboxylate <=> CO2 + Uracil (rxn00716; conditional)
ATP + Anthranilate <=> PPi + N-Adenylylanthranilate (rxn00721; conditional)
Erythrulose 1-phosphate <=> Formaldehyde + Glycerone-phosphate (rxn00746; conditional)
H2O + Acylcholine <=> Carboxylic acid + Choline (rxn00757; conditional)
H2O + Biotin amide <=> NH3 + BIOT (rxn00794; conditional)
H2O + Oxaloacetate 4-methyl ester <=> Oxaloacetate + H+ + Methanol (rxn00845; conditional)
H2O + Methyl sulfate <=> Sulfate + H+ + Methanol (rxn00846; conditional)
H2O + NADP + L-Valine <=> NADPH + NH3 + H+ + 3-Methyl-2-oxobutanoate (rxn00901; conditional)
  requires: valine dehydrogenase (NADP+) (EC 1.4.1.8)
Acetate + H+ + Phenol <=> H2O + PACT (rxn00924; conditional)
H2O + N4-(Acetyl-beta-D-glucosaminyl)asparagine <=> N-Acetyl-D-glucosamine + L-Asparagine (rxn00936; conditional)
H2O + S-Ribosylhomocysteine <=> D-Ribose + Homocysteine (rxn00955; gapfilling)
Carboxymethyloxysuccinate <=> Fumarate + Glycolate (rxn00981; conditional)
  requires: carboxymethyloxysuccinate lyase (EC 4.2.99.12)
H2O + 2-Glyceride <=> Carboxylic acid + Glycerol (rxn00984; conditional)
ATP + Agmatine <=> ADP + H+ + N4-Phosphoagmatine (rxn01030; conditional)
Urea + Agmatine <=> H2O + 1,4-Diguanidinobutane (rxn01031; conditional)
H2O + Benzoylagmatine <=> Agmatine + Benzoate (rxn01038; conditional)
H+ + L-Valine <=> CO2 + Isobutylamine (rxn01046; conditional)
H2O + (S)-2-O-Sulfolactate <=> Sulfate + H+ + L-Lactate (rxn01055; gapfilling)
H2O + alpha-D-Glucuronoside <=> Alcohol + Glucuronate (rxn01078; conditional)
H2O + D-Glucurono-6,2-lactone <=> H+ + Glucuronate (rxn01082; conditional)
H2O + H+ + Ceramide <=> Carboxylic acid + Sphingoid (rxn01085; conditional)
H2O + Isoflurophate <=> 2 H+ + F- + Diisopropyl phosphate (rxn01118; conditional)
H2O + H+ + N-Acyl-D-glutamate <=> Carboxylic acid + D-Glutamate (rxn01155; conditional)
H2O + NADP + N-Methyl-L-alanine <=> NADPH + Pyruvate + H+ + Methanamine (rxn01158; conditional)
H2O + D-Glucose 6-sulfate <=> Sulfate + H+ + beta-D-Glucose (rxn01170; gapfilling)
H2O + NAD + Tauropine <=> NADH + Pyruvate + H+ + Taurine (rxn01232; conditional)
NAD + Butyrate <=> NADH + H+ + 2-Butenoate (rxn01237; conditional)
L-threo-3-Phenylserine <=> Glycine + Benzaldehyde (rxn01295; conditional)
  requires: phenylserine aldolase (EC 4.1.2.26)
H2O + N-Acetyl-O-acetylneuraminate <=> Acetate + H+ + Neu5Ac (rxn01321; conditional)
2 NADP + Tetrahydrobiopterin <=> 2 NADPH + 2 H+ + Biopterin (rxn01323; conditional)
NADP + D-mannitol, 1-(dihydrogenphosphate) <=> NADPH + H+ + D-mannose-6-phosphate (rxn01328; conditional)
  requires: mannose-6-phosphate 6-reductase (EC 1.1.1.224)
Acetyl-CoA + H2S <=> CoA + Thioacetate (rxn01349; conditional)
H2O + Phosphocreatine <=> Phosphate + Creatine (rxn01372; conditional)
  requires: phosphoamidase (EC 3.9.1.1)
UDP-glucose + Pyridoxol <=> UDP + H+ + 5'-O-beta-D-Glucosylpyridoxine (rxn01399; conditional)
H+ + D-Galacturonate <=> H2O + D-Galacturonolactone (rxn01458; gapfilling)
ATP + Xylitol <=> ADP + H+ + Xylitol 5-phosphate (rxn01540; conditional)
  requires: xylitol kinase (EC 2.7.1.122)
H2O + N-D-Ribosylpyrimidine <=> H+ + D-Ribose + Pyrimidine (rxn01563; conditional)
H2O + H+ + N-Acyl-D-aspartate <=> Carboxylic acid + D-Aspartate (rxn01569; conditional)
Quinate + Feruloyl-CoA <=> CoA + O-Feruloylquinate (rxn01572; conditional)
ATP + Streptomycin <=> PPi + 3''-Adenylylstreptomycin (rxn01594; conditional)
ATP + Streptomycin <=> ADP + H+ + Streptomycin 3''-phosphate (rxn01595; conditional)
(1-Hydroxycyclohexan-1-yl)acetyl-CoA <=> Acetyl-CoA + Cyclohexanone (rxn01599; conditional)
trans-Aconitate <=> cis-Aconitate (rxn01606; conditional)
  requires: aconitate Delta-isomerase (EC 5.3.3.7)
NAD + Mevalonic acid <=> NADH + H+ + Mevaldate (rxn01608; conditional)
  requires: mevaldate reductase (EC 1.1.1.32)
NADP + Mevalonic acid <=> NADPH + H+ + Mevaldate (rxn01609; conditional)
  requires: mevaldate reductase (NADPH) (EC 1.1.1.33)
NADP + 1,2-Propanediol <=> NADPH + H+ + L-Lactaldehyde (rxn01617; conditional)
  requires: lactaldehyde reductase (NADPH) (EC 1.1.1.55)
H2O + L-5-Carboxymethylhydantoin <=> H+ + N-Carbamoyl-L-aspartate (rxn01638; conditional)
  requires: carboxymethylhydantoinase (EC 3.5.2.4)
Phosphate + N-D-Ribosylpyrimidine <=> H+ + Pyrimidine + Ribose 1-phosphate (rxn01650; conditional)
H2O + NTP <=> Phosphate + H+ + NDP (rxn01666; conditional)
H2O + Nebularine <=> D-Ribose + Purine (rxn01683; conditional)
Phosphate + Nebularine <=> Purine + Ribose 1-phosphate (rxn01684; conditional)
  requires: purine-nucleoside phosphorylase (EC 2.4.2.1)
H2O + H+ + Urethane <=> CO2 + NH3 + Ethanol (rxn01698; conditional)
NADP + Shikimate <=> NADPH + H+ + 5-Dehydroshikimate (rxn01741; gapfilling)
NADPH + O2 + Questin <=> NADP + Demethylsulochrin (rxn01744; conditional)
H2O + D-Xylono-1,4-lactone <=> H+ + D-Xylonate (rxn01752; conditional)
ATP + Phycite <=> ADP + H+ + D-Erythritol 4-phosphate (rxn01754; conditional)
NADP + Phycite <=> NADPH + H+ + D-Erythrulose (rxn01755; gapfilling)
NTP + Gentamicin <=> PPi + 6 H+ + 2''-Nucleotidylgentamicin (rxn01756; conditional)
NAD + D-Mannonate <=> NADH + H+ + D-Mannuronate (rxn01776; conditional)
  requires: mannuronate reductase (EC 1.1.1.131)
NADP + D-Mannonate <=> NADPH + H+ + D-Mannuronate (rxn01777; conditional)
  requires: mannuronate reductase (EC 1.1.1.131)
NADP + Hexadecanal <=> NADPH + H+ + 2-trans-Hexadecenal (rxn01782; conditional)
Malonyl-CoA + D-Tryptophan <=> CoA + H+ + N2-Malonyl-D-tryptophan (rxn01798; conditional)
H2O + Trimetaphosphate <=> H+ + Triphosphate (rxn01813; conditional)
NAD + Lactaldehyde <=> NADH + H+ + 2-Oxopropanal (rxn01835; conditional)
  requires: aldehyde reductase (EC 1.1.1.21)
NADH + O2 + H+ + Toluol <=> H2O + NAD + Phenylcarbinol (rxn01852; gapfilling)
H2O + H+ + N-CBZ-glycine <=> CO2 + Glycine + Phenylcarbinol (rxn01853; conditional)
H2O + H+ + N(alpha)-Benzyloxycarbonyl-L-leucine <=> CO2 + L-Leucine + Phenylcarbinol (rxn01854; conditional)
NAD + Cyclopentanol <=> NADH + H+ + Cyclopentanone (rxn01855; conditional)
  requires: cyclopentanol dehydrogenase (EC 1.1.1.163)
H2O + 2-Deoxy-D-glucose 6-phosphate <=> Phosphate + 2-Deoxy-D-glucose (rxn01883; conditional)
H2O + N-Acylneuraminate 9-phosphate <=> Phosphate + N-Acylneuraminate (rxn01890; conditional)
NADP + Coprostan-3-one <=> NADPH + H+ + Cholestenone (rxn01900; conditional)
NADP + 5alpha-Cholestan-3-one <=> NADPH + H+ + Cholestenone (rxn01901; conditional)
Styrene oxide <=> alpha-Tolualdehyde (rxn01904; conditional)
H2O + Glycerol 1,2-cyclic phosphate <=> H+ + Glycerol-3-phosphate (rxn01916; gapfilling)
H2O + Deoxynucleoside 3'-phosphate <=> Phosphate + Deoxynucleoside (rxn01988; conditional)
NAD + Cholate <=> NADH + H+ + 3alpha,12alpha-Dihydroxy-7-oxo-5beta-cholanate (rxn02012; conditional)
  requires: 7alpha-hydroxysteroid dehydrogenase (EC 1.1.1.159)
NADP + Cholate <=> NADPH + H+ + 3alpha,7alpha-Dihydroxy-12-oxo-5beta-cholanate (rxn02013; conditional)
  requires: 12alpha-hydroxysteroid dehydrogenase (EC 1.1.1.176)
Cholate <=> H2O + 3alpha,12alpha-Dihydroxy-5beta-chol-6-enoate (rxn02016; gapfilling)
(R)-10-Hydroxystearate <=> H2O + Oleate (rxn02023; conditional)
H2O + Pterin <=> NH3 + Lumazine (rxn02024; conditional)
ATP + D-Hexose <=> ADP + H+ + D-Hexose 6-phosphate (rxn02042; conditional)
S-Adenosyl-L-methionine + Pyridine <=> S-Adenosyl-homocysteine + N-Methylpyridinium (rxn02054; conditional)
NADP + 4,5alpha-Dihydrocortisone <=> NADPH + H+ + Cortisone (rxn02069; conditional)
NAD + D-Iditol <=> NADH + H+ + D-Sorbose (rxn02073; conditional)
  requires: D-iditol 2-dehydrogenase (EC 1.1.1.15)
H2O + Phloretin <=> H+ + Phloretate + Phloroglucinol (rxn02077; conditional)
NADP + Scytalone <=> NADPH + H+ + 1,3,6,8-Naphthalenetetrol (rxn02079; conditional)
  requires: tetrahydroxynaphthalene reductase (EC 1.1.1.252)
Scytalone <=> H2O + 1,3,8-Naphthalenertriol (rxn02080; conditional)
H2O + NADP + (+)-Medicarpin <=> NADPH + H+ + Vestitone (rxn02086; gapfilling)
H2O + Valeramide <=> NH3 + Valerate (rxn02105; conditional)
H2O + NAD + 2-Propyn-1-al <=> NADH + 2 H+ + Propynoate (rxn02106; conditional)
H2O + Aspirin <=> Acetate + H+ + SALC (rxn02108; conditional)
NADH + O2 + H+ + Naphthalene <=> NAD + trans-1,2-Dihydronaphthalene-1,2-diol (rxn02124; gapfilling)
NAD + Tartronic acid <=> NADH + H+ + Oxomalonate (rxn02126; conditional)
  requires: hydroxymalonate dehydrogenase (EC 1.1.1.167)
NADP + 7,8-Dihydrobiopterin <=> NADPH + H+ + Sepiapterin (rxn02132; conditional)
  requires: sepiapterin reductase (EC 1.1.1.153)
S-Adenosyl-L-methionine + Xanthotoxol <=> S-Adenosyl-homocysteine + H+ + Methoxsalen (rxn02136; conditional)
H2O + 2 NADP + dTDPglucose <=> 2 NADPH + 3 H+ + dTDP-D-glucuronate (rxn02137; gapfilling)
dTDPglucose <=> dTDP-galactose (rxn02138; conditional)
NAD + (R)-2-Hydroxystearate <=> NADH + H+ + 2-Oxostearate (rxn02163; conditional)
  requires: (R)-2-hydroxy-fatty-acid dehydrogenase (EC 1.1.1.98)
NAD + (S)-2-Hydroxystearate <=> NADH + H+ + 2-Oxostearate (rxn02164; conditional)
  requires: (S)-2-hydroxy-fatty-acid dehydrogenase (EC 1.1.1.99)
H2O + 3'-Ribonucleotide <=> Phosphate + Ribonucleoside (rxn02195; conditional)
(2R,3S)-2,3-Dimethylmalate <=> H2O + Dimethylmaleic acid (rxn02203; gapfilling)
H2O + ATP + L-2-Aminoadipate <=> 2 Phosphate + alpha-Aminoadipoyl-C6-AMP (rxn02225; gapfilling)
Hexose + Phosphoramidate <=> NH3 + alpha-D-Hexose 1-phosphate (rxn02255; conditional)
NTP + Hexose 1-phosphate <=> PPi + NDP-hexose (rxn02256; gapfilling)
NADP + (R)-Pantolactone <=> NADPH + H+ + 2-Dehydropantolactone (rxn02259; conditional)
  requires: 2-dehydropantolactone reductase (A-specific) (EC 1.1.1.168) OR 2-dehydropantolactone reductase (B-specific) (EC 1.1.1.214)
NAD + 3beta-Hydroxy-delta5-steroid <=> NADH + H+ + 3-Oxo-delta5-steroid (rxn02272; conditional)
  requires: 3beta-hydroxy-Delta5-steroid dehydrogenase (EC 1.1.1.145)
NAD + 16alpha-Hydroxysteroid <=> NADH + H+ + 16-Oxosteroid (rxn02307; conditional)
  requires: 16alpha-hydroxysteroid dehydrogenase (EC 1.1.1.147)
NADP + 16alpha-Hydroxysteroid <=> NADPH + H+ + 16-Oxosteroid (rxn02308; conditional)
  requires: 16alpha-hydroxysteroid dehydrogenase (EC 1.1.1.147)
16alpha-Hydroxysteroid <=> 16beta-Hydroxysteroid (rxn02309; conditional)
  requires: 16-hydroxysteroid epimerase (EC 5.1.99.2)
H2O + 3',5'-Cyclic nucleotide <=> H+ + Nucleoside 5'-phosphate (rxn02334; conditional)
  requires: 3',5'-cyclic-nucleotide phosphodiesterase (EC 3.1.4.17)
NADPH + O2 + H+ + 2-Hydroxycyclohexan-1-one <=> H2O + NADP + 6-Hydroxyhexan-6-olide (rxn02349; conditional)
ATP + H+ + DPG <=> ADP + Phosphate + cDPG (rxn02362; conditional)
NADP + Vermelone <=> NADPH + H+ + 1,3,8-Naphthalenertriol (rxn02381; conditional)
  requires: tetrahydroxynaphthalene reductase (EC 1.1.1.252)
NAD + 17alpha,20alpha-Dihydroxypregn-4-en-3-one <=> NADH + H+ + 17alpha-Hydroxyprogesterone (rxn02383; gapfilling)
NADPH + O2 + H+ + N,N-Dimethylaniline <=> H2O + NADP + N,N-Dimethylaniline N-oxide (rxn02398; conditional)
Octopamine => NH3 + 4-Hydroxyphenylacetaldehyde (rxn02411; conditional)
1-(4-Hydroxyphenyl)-2-(methylamino)ethanol <=> Methanamine + 4-Hydroxyphenylacetaldehyde (rxn02412; conditional)
H2O + L-methylmalonyl-CoA <=> CoA + H+ + Methylmalonate (rxn02425; conditional)
H2O + N4-(Acetyl-beta-D-glucosaminyl)asparagine <=> L-Aspartate + H+ + N-Acetyl-beta-D-glucosaminylamine (rxn02452; conditional)
H2O + 2',3'-Cyclic nucleotide <=> H+ + Nucleoside 2'-phosphate (rxn02453; conditional)
H2O + 2',3'-Cyclic nucleotide <=> H+ + Nucleoside 3'-phosphate (rxn02454; conditional)
NAD + 3-(3,5-Diiodo-4-hydroxyphenyl)lactate <=> NADH + H+ + 3,5-Diiodo-4-hydroxyphenylpyruvate (rxn02459; conditional)
  requires: diiodophenylpyruvate reductase (EC 1.1.1.96)
H2O + 1,8-Diazacyclotetradecane-2,9-dione <=> N-(6-Aminohexanoyl)-6-aminohexanoate (rxn02468; conditional)
O2 + 1-Hydroxy-2-naphthoate <=> H+ + trans-2'-Carboxybenzalpyruvate (rxn02482; conditional)
  requires: 1-hydroxy-2-naphthoate 1,2-dioxygenase (EC 1.13.11.38)
NAD + 1-Acyl-2-oleoyl-sn-glycero-3-phosphocholine <=> NADH + H+ + 1-Acyl-2-linoleoyl-sn-glycero-3-phosphocholine (rxn02486; conditional)
NADH + O2 + H+ + 1-Acyl-2-oleoyl-sn-glycero-3-phosphocholine <=> H2O + NAD + 1-Acyl-2-[(S)-12-hydroxyoleoyl]-sn-glycero-3-phosphocholine (rxn02487; conditional)
NADP + 3alpha,7alpha,12beta-Trihydroxy-5beta-cholanate <=> NADPH + H+ + 3alpha,7alpha-Dihydroxy-12-oxo-5beta-cholanate (rxn02498; conditional)
  requires: 12beta-hydroxysteroid dehydrogenase (EC 1.1.1.238)
NAD + 5beta-Cholestane-3alpha,7alpha,12alpha,26-tetrol <=> NADH + H+ + 3alpha,7alpha,12alpha-Trihydroxy-5beta-cholestan-26-al (rxn02506; conditional)
  requires: cholestanetetraol 26-dehydrogenase (EC 1.1.1.161)
NADP + PGI2 <=> NADPH + H+ + (5Z,13E)-6,9alpha-Epoxy-11alpha-hydroxy-15-oxoprosta-5,13-dienoate (rxn02513; conditional)
  requires: 15-hydroxyprostaglandin-I dehydrogenase (NADP+) (EC 1.1.1.231)
UDP-glucose + CH3-N(O)=N-CH2OH <=> UDP + H+ + Cycasin (rxn02530; conditional)
UDP-glucose + Daphnetin <=> UDP + H+ + Daphnin (rxn02531; conditional)
  requires: o-dihydroxycoumarin 7-O-glucosyltransferase (EC 2.4.1.104)
H2O + N-Feruloylglycine <=> Glycine + Ferulate (rxn02555; conditional)
NAD + Indan-1-ol <=> NADH + H+ + Indanone (rxn02558; conditional)
  requires: indanol dehydrogenase (EC 1.1.1.112)
NADP + Indan-1-ol <=> NADPH + H+ + Indanone (rxn02559; conditional)
  requires: indanol dehydrogenase (EC 1.1.1.112)
NADP + L-Xylose <=> NADPH + H+ + L-Xylono-1,4-lactone (rxn02560; conditional)
  requires: L-xylose 1-dehydrogenase (EC 1.1.1.113)
2 H2O + Ricinine <=> NH3 + 3-Carboxy-4-methoxy-N-methyl-2-pyridone (rxn02567; conditional)
H2O + Cetraxate benzyl ester <=> H+ + Phenylcarbinol + Cetraxate (rxn02579; conditional)
H2O + N-Methylhexanamide <=> Methanamine + Hexanoate (rxn02584; conditional)
S-Adenosyl-L-methionine + Licodione <=> S-Adenosyl-homocysteine + H+ + 2'-O-Methyllicodione (rxn02587; conditional)
ATP + CoA + Phytanate <=> PPi + AMP + Phytanoyl-CoA (rxn02594; conditional)
S-Adenosyl-L-methionine + O-Demethylpuromycin <=> S-Adenosyl-homocysteine + H+ + Puromycin (rxn02595; conditional)
NADP + Coformycin <=> NADPH + H+ + 8-Oxocoformycin (rxn02606; conditional)
  requires: 8-oxocoformycin reductase (EC 1.1.1.235)
D-Fuconate <=> H2O + 2-Dehydro-3-deoxy-D-fuconate (rxn02608; conditional)
5alpha-Ergosta-7,22-diene-3beta,5-diol <=> H2O + Ergosterol (rxn02612; conditional)
Ergosterol <=> Vitamin D2 (rxn02613; gapfilling)
H2O + 2,1' dianhydride <=> Inulobiose (rxn02615; conditional)
  requires: difructose-anhydride synthase (EC 3.2.1.134)
NADPH + O2 + H+ + Albendazole <=> H2O + NADP + Albendazole S-oxide (rxn02635; conditional)
NADP + Chlordecone alcohol <=> NADPH + H+ + Kepone (rxn02637; conditional)
  requires: chlordecone reductase (EC 1.1.1.225)
(24R,28R)-Fucosterol epoxide <=> Acetaldehyde + Desmosterol (rxn02643; conditional)
  requires: fucosterol-epoxide lyase (EC 4.1.2.33)
H+ + Octadecanal <=> CO + Heptadecane (rxn02647; conditional)
  requires: octadecanal decarbonylase (EC 4.1.99.5)
H2O + NAD + (2S)-2-{[1-(R)-Carboxyethyl]amino}pentanoate <=> NADH + Pyruvate + H+ + L-Norvaline (rxn02650; conditional)
CoA + H+ + (2S,3S)-2-Hydroxytridecane-1,2,3-tricarboxylate <=> H2O + Oxaloacetate + Lauroyl-CoA (rxn02652; conditional)
O2 + 2 H+ + Rifamycin B <=> H2O2 + Rifamycin O (rxn02653; conditional)
  requires: rifamycin-B oxidase (EC 1.10.3.6)
S-Adenosyl-L-methionine + 2-Iodophenol <=> S-Adenosyl-homocysteine + H+ + 2-Iodophenol methyl ether (rxn02660; conditional)
H+ + 3-Oxododecanoate <=> CO2 + 2-Undecanone (rxn02661; conditional)
NADP + 7beta-Hydroxysteroid <=> NADPH + H+ + 7-Oxosteroid (rxn02665; conditional)
  requires: 7beta-hydroxysteroid dehydrogenase (NADP+) (EC 1.1.1.201)
ATP + D-Hamamelose <=> ADP + H+ + D-Hamamelose 2(1)-phosphate (rxn02673; conditional)
ATP + Hygromycin B <=> ADP + H+ + 7''-O-Phosphohygromycin (rxn02674; conditional)
H2O + Nonane-4,6-dione <=> H+ + Butyrate + 2-Pentanone (rxn02683; conditional)
NAD + 5,12-Dihydroxanthommatin <=> NADH + H+ + Xanthommatin (rxn02686; conditional)
H2O + H+ + Blasticidin S <=> NH3 + Deaminohydroxyblasticidin S (rxn02694; conditional)
NADPH + O2 + H+ + Indolelactate <=> H2O + NADP + 6-Hydroxyindolelactate (rxn02701; gapfilling)
ATP + Volemulose <=> ADP + H+ + Sedoheptulose 1-phosphate (rxn02703; conditional)
CoA + H+ + (3S,4S)-3-Hydroxytetradecane-1,3,4-tricarboxylate <=> H2O + 2-Oxoglutarate + Lauroyl-CoA (rxn02721; conditional)
NAD + 1,2-Dihydrosantonin <=> NADH + H+ + alpha-Santonin (rxn02738; conditional)
NADP + 1,2-Dihydrosantonin <=> NADPH + H+ + alpha-Santonin (rxn02739; conditional)
H2O + 1-Methyladenosine <=> D-Ribose + 1-Methyladenine (rxn02741; conditional)
NAD + 10-Hydroxydecanoate <=> NADH + H+ + 10-Oxodecanoate (rxn02742; conditional)
  requires: omega-hydroxydecanoate dehydrogenase (EC 1.1.1.66)
NADP + 3-Nitropropanoate <=> NADPH + H+ + 3-Nitroacrylate (rxn02753; conditional)
H2O + Glycyrrhizin <=> Enoxolone + 1,2-beta-D-Glucuronosyl-D-glucuronate (rxn02755; conditional)
NADP + 3-Methyloxindole <=> NADPH + H+ + 3-Methyleneoxindole (rxn02763; conditional)
NAD + 2-Butyne-1,4-diol <=> NADH + H+ + 4-Hydroxy-2-butynal (rxn02785; conditional)
  requires: 2-alkyn-1-ol dehydrogenase (EC 1.1.1.165)
Sinapoyl-CoA + Tartronic acid <=> CoA + Sinapoyltartronate (rxn02787; conditional)
H2O + 3-(ADP)-2-phosphoglycerate <=> Phosphate + 3-(ADP)-glycerate (rxn02790; conditional)
CO2 + 4-Guanidinobutanal <=> H+ + 2-Oxoarginine (rxn02817; gapfilling)
H2O + Digalactosylceramide <=> Galactose + Cerebroside (rxn02822; gapfilling)
S-Adenosyl-L-methionine + Phenylethanolamine <=> S-Adenosyl-homocysteine + H+ + N-Methylphenylethanolamine (rxn02833; conditional)
NAD + 2-Deoxy-D-gluconate <=> NADH + H+ + 3-Dehydro-2-deoxy-D-gluconate (rxn02842; conditional)
  requires: 2-deoxy-D-gluconate 3-dehydrogenase (EC 1.1.1.125)
Malonyl-CoA + 3,4-Dichloroaniline <=> CoA + N-(3,4-Dichlorophenyl)-malonamate (rxn02843; conditional)
H2O + 4-Acetamidobutanoyl-CoA <=> Acetate + 4-Aminobutanoyl-CoA (rxn02847; conditional)
L-Glutaminyl-peptide <=> NH3 + 5-Oxoprolyl-peptide (rxn02849; conditional)
O-Acetyl-L-serine + 3,4-Dihydroxypyridine <=> Acetate + H+ + 3-(3,4-Dihydroxypyridin-1-yl)-L-alanine (rxn02862; conditional)
NADP + 3alpha-Hydroxyglycyrrhetinate <=> NADPH + H+ + 3-Oxoglycyrrhetinate (rxn02868; conditional)
  requires: 3alpha-hydroxyglycyrrhetinate dehydrogenase (EC 1.1.1.230)
(3Z)-Dodecenoyl-CoA <=> (2E)-Dodecenoyl-CoA (rxn02869; conditional)
  requires: dodecenoyl-CoA isomerase (EC 5.3.3.8)
NADP + Ethyl (R)-3-hydroxyhexanoate <=> NADPH + H+ + Ethyl butyrylacetate (rxn02872; conditional)
  requires: (R)-3-hydroxyacid-ester dehydrogenase (EC 1.1.1.279)
NADP + Ethyl (S)-3-hydroxyhexanoate <=> NADPH + H+ + Ethyl butyrylacetate (rxn02873; conditional)
  requires: (S)-3-hydroxyacid-ester dehydrogenase (EC 1.1.1.280)
UDP-glucose + Hydroxyanthraquinone <=> UDP + H+ + Glucosyloxyanthraquinone (rxn02874; conditional)
H2O + N-Acetylmuramoyl-Ala <=> L-Alanine + N-Acetyl-D-muramoate (rxn02875; conditional)
H2O + Bz-Arg-p-nitroanilide <=> H+ + p-Nitroaniline + N-Benzoyl-D-arginine (rxn02876; conditional)
H2O + Phorbol-12,13-dibutyrate <=> H+ + Butyrate + Phorbol 13-butanoate (rxn02879; conditional)
UDP-glucose + 13-Hydroxydocosanoate <=> UDP + H+ + 13-beta-D-Glucosyloxydocosanoate (rxn02880; conditional)
H+ + 5-Carboxy-2-oxohept-3-enedioate <=> CO2 + 2-Oxohept-3-enedioate (rxn02884; conditional)
H+ + 3-Hydroxy-L-glutamate <=> CO2 + GABOB (rxn02886; conditional)
2 H2O + 4-Chlorobenzyl cyanide <=> NH3 + 4-Chlorophenylacetate (rxn02891; conditional)
  requires: arylacetonitrilase (EC 3.5.5.5)
H2O + 4-Methylumbelliferyl acetate <=> Acetate + H+ + Hymecromone (rxn02892; conditional)
Tetrahydroxypteridine <=> Xanthine-8-carboxylate (rxn02902; conditional)
NADP + 21-Hydroxypregnenolone <=> NADPH + H+ + DOC (rxn02906; gapfilling)
16alpha-Hydroxyprogesterone <=> H2O + 16-Dehydroprogesterone (rxn02908; conditional)
H2O + 2-Carboxy-D-arabinitol 1-phosphate <=> Phosphate + 2-Carboxy-D-arabinitol (rxn02909; conditional)
S-Adenosyl-L-methionine + Isobutyraldehyde oxime <=> S-Adenosyl-homocysteine + H+ + 2-Methylpropanal O-methyloxime (rxn02910; conditional)
NAD + (S)-3-(Imidazol-5-yl)lactate <=> NADH + 2 H+ + Imidazole pyruvate (rxn02923; conditional)
  requires: 3-(imidazol-5-yl)lactate dehydrogenase (EC 1.1.1.111)
NADP + (S)-3-(Imidazol-5-yl)lactate <=> NADPH + 2 H+ + Imidazole pyruvate (rxn02924; conditional)
  requires: 3-(imidazol-5-yl)lactate dehydrogenase (EC 1.1.1.111)
H2O + Dioctyl phthalate <=> H+ + 2-Ethyl-1-hexanol + 2-Ethylhexyl phthalate (rxn02932; conditional)
H+ + 3-Phospho-D-erythronate <=> H2O + Phosphoenol-4-deoxy-3-tetrulosonate (rxn02936; conditional)
NAD + Propane-1,2-diol 1-phosphate <=> NADH + H+ + Acetol phosphate (rxn02958; conditional)
  requires: propanediol-phosphate dehydrogenase (EC 1.1.1.7)
CO2 + Ciliatine <=> H+ + Phosphonoalanine (rxn02960; gapfilling)
NADP + 7alpha-Hydroxycholesterol <=> NADPH + H+ + 7alpha-Hydroxycholest-4-en-3-one (rxn02973; conditional)
  requires: cholest-5-ene-3beta,7alpha-diol 3beta-dehydrogenase (EC 1.1.1.181)
H2O + Methyl-2-alpha-L-fucopyranosyl-beta-D-galactoside <=> L-Fucose + Methyl beta-D-galactoside (rxn02977; conditional)
N-Hydroxy-4-acetylaminobiphenyl <=> N-Acetoxy-4-aminobiphenyl (rxn02978; conditional)
H2O + NADP + Methyl yellow <=> NADPH + H+ + 4-(Dimethylamino)phenylazoxybenzene (rxn02995; conditional)
NAD + trans-4-Hydroxycyclohexanecarboxylate <=> NADH + H+ + 4-Oxocyclohexanecarboxylate (rxn02999; conditional)
  requires: 4-hydroxycyclohexanecarboxylate dehydrogenase (EC 1.1.1.226)
H2O + S-Methyl-3-phospho-1-thio-D-glycerate <=> Phosphate + S-Methyl-1-thio-D-glycerate (rxn03002; conditional)
NAD + Androstan-3alpha,17beta-diol <=> NADH + H+ + Androstanolone (rxn03008; conditional)
  requires: 3alpha(or 20beta)-hydroxysteroid dehydrogenase (EC 1.1.1.53)
NAD + Thiomorpholine 3-carboxylate <=> NADH + 2 H+ + 3,4-Dehydrothiomorpholine-3-carboxylate (rxn03014; conditional)
NADP + Thiomorpholine 3-carboxylate <=> NADPH + 2 H+ + 3,4-Dehydrothiomorpholine-3-carboxylate (rxn03015; conditional)
NADP + 5alpha-Androstan-3beta,17beta-diol <=> NADPH + H+ + Androstanolone (rxn03017; conditional)
  requires: 3beta(or 20alpha)-hydroxysteroid dehydrogenase (EC 1.1.1.210)
3,5-Dichloro-2,5-dihydro-2-oxofuran-5-acetate <=> H+ + 2,4-Dichloro-cis,cis-muconate (rxn03018; conditional)
PPi + 2,4-Dioxotetrahydropyrimidine D-ribonucleotide <=> PRPP + 2,4-Dioxotetrahydropyrimidine (rxn03019; conditional)
p-Nitrophenyl-3-ketovalidamine <=> p-Nitroaniline + 5D-(5/6)-5-C-(Hydroxymethyl)-2,6-dihydroxy-2-cyclohexen-1-one (rxn03032; conditional)
NADP + Benzyl (2R,3S)-2-methyl-3-hydroxybutanoate <=> NADPH + H+ + Benzyl 2-methyl-3-oxobutanoate (rxn03033; conditional)
  requires: benzyl-2-methyl-hydroxybutyrate dehydrogenase (EC 1.1.1.217)
H2O + Glycoprotein N-acetyl-D-glucosaminyl-phospho-D-mannose <=> H+ + N-Acetyl-D-glucosamine + Glycoprotein phospho-D-mannose (rxn03036; conditional)
NADP + Diethyl (2R,3R)-2-methyl-3-hydroxysuccinate <=> NADPH + H+ + Diethyl oxalpropionate (rxn03045; conditional)
  requires: diethyl 2-methyl-3-oxosuccinate reductase (EC 1.1.1.229)
ATP + Guanidinoethyl methyl phosphate <=> ADP + H+ + N'-Phosphoguanidinoethyl methyl phosphate (rxn03046; conditional)
S-Adenosyl-L-methionine + 3,3',4',5,7,8-Hexahydroxyflavone <=> S-Adenosyl-homocysteine + 2 H+ + 3,3',4',5,7-Pentahydroxy-8-methoxyflavone (rxn03049; conditional)
4-Carboxy-4-hydroxy-2-oxoadipate <=> H2O + 4-Carboxy-2-hydroxy-cis,cis-muconate (rxn03050; conditional)
NAD + (+/-)-6-Hydroxy-3-oxo-alpha-ionol <=> NADH + H+ + (+/-)-6-Hydroxy-3-oxo-alpha-ionone (rxn03053; gapfilling)
Parapyruvate <=> H2O + 4-Carboxy-2-oxo-4-pentanoate (rxn03054; gapfilling)
S-Adenosyl-L-methionine + N-Benzoyl-4-hydroxyanthranilate <=> S-Adenosyl-homocysteine + H+ + N-Benzoyl-4-O-methoxyanthranilate (rxn03058; conditional)
S-Adenosyl-L-methionine + Nalpha,Nalpha-Dimethyl-L-histidine <=> S-Adenosyl-homocysteine + H+ + Hercynine (rxn03065; conditional)
  requires: dimethylhistidine N-methyltransferase (EC 2.1.1.44)
H2O + NADP + 4-Carboxy-2-hydroxymuconate semialdehyde <=> NADPH + 2 H+ + 4-Carboxy-2-hydroxy-cis,cis-muconate (rxn03078; conditional)
  requires: 2-hydroxy-4-carboxymuconate semialdehyde hemiacetal dehydrogenase (EC 1.1.1.312)
H2O + Glycodeoxycholate <=> Glycine + Deoxycholate (rxn03094; conditional)
H2O + Taurodeoxycholate <=> Taurine + Deoxycholate (rxn03095; conditional)
H2O + 4-Carboxy-2-hydroxymuconate semialdehyde <=> Formate + H+ + 4-Carboxy-2-oxo-4-pentanoate (rxn03096; gapfilling)
H2O + 5-(4-Acetoxybut-1-ynyl)-2,2'-bithiophene <=> Acetate + H+ + 5-(4-Hydroxybut-1-ynyl)-2,2'-bithiophene (rxn03098; conditional)
NADH + O2 + H+ + 4,4-Dimethyl-5alpha-cholest-7-en-3beta-ol <=> H2O + NAD + 4beta-Hydroxymethyl-4alpha-methyl-5alpha-cholest-7-en-3beta-ol (rxn03104; conditional)
S-Adenosyl-L-methionine + 3',4',5,6-Tetrahydroxy-3,7-dimethoxyflavone <=> S-Adenosyl-homocysteine + 3',4',5-Trihydroxy-3,6,7-trimethoxyflavone (rxn03105; conditional)
H2O + 3-D-Glucuronosyl-N2,6-disulfo-beta-D-glucosamine <=> Glucuronate + N2,6-Disulfo-D-glucosamine (rxn03110; conditional)
H2O + 5-(3,4-Diacetoxybut-1-ynyl)-2,2'-bithiophene <=> Acetate + H+ + 5-(3-Hydroxy-4-acetoxybut-1-ynyl)-2,2'-bithiophene (rxn03119; conditional)
H2O + D-Galactosyl-3-(N-acetyl-beta-D-galactosaminyl)-L-serine <=> L-Serine + D-Galactosyl-3-N-acetyl-beta-D-galactosamine (rxn03121; conditional)
CMP-N-acetylneuraminate + N-Acetyllactosamine <=> CMP + H+ + alpha-N-Acetylneuraminyl-2,6-beta-D-galactosyl-1,4-N-acetyl-beta-D- glucosamine (rxn03124; conditional)
(E)-2-(2-Furyl)-3-(5-nitro-2-furyl)acrylamide <=> (Z)-2-(2-Furyl)-3-(5-nitro-2-furyl)acrylamide (rxn03125; conditional)
  requires: furylfuramide isomerase (EC 5.2.1.6)
NADP + Alprostadil <=> NADPH + H+ + (13E)-11alpha-Hydroxy-9,15-dioxoprost-13-enoate (rxn03131; conditional)
  requires: 15-hydroxyprostaglandin dehydrogenase (NADP+) (EC 1.1.1.197)
UDP-glucose + Nuatigenin <=> UDP + H+ + (20S,22S,25S)-22,25-Epoxyfurost-5-ene-3beta,26-diol 3-O-beta-D-glucoside (rxn03143; conditional)
O2 + 5-Amino-4-chloro-2-(2,3-dihydroxyphenyl)-3(2H)-pyridazinone <=> 2 H+ + 5-Amino-4-chloro-2-(2-hydroxymuconoyl)-3(2H)-pyridazinone (rxn03157; conditional)
  requires: chloridazon-catechol dioxygenase (EC 1.13.11.36)
H2O + Methyl (2E,6E)-(10R,11S)-10,11-epoxy-3,7,11-trimethyltrideca-2,6-dienoate <=> H+ + Methanol + (2E,6E)-10,11-Epoxy-3,7,11-trimethyltridecadienoic acid (rxn03160; conditional)
  requires: juvenile-hormone esterase (EC 3.1.1.59)
NADP + (+/-)-Dihydrobunolol <=> NADPH + H+ + (+/-)-Bunolol (rxn03169; conditional)
  requires: dihydrobunolol dehydrogenase (EC 1.1.1.160)
4alpha-Methylcholesta-8-en-3beta-ol <=> Methostenol (rxn03192; conditional)
NADPH + H+ + 4-Androsten-16alpha-ol-3,17-dione <=> NADP + 16alpha-Hydroxydehydroepiandrosterone (rxn03199; gapfilling)
S-Adenosyl-L-methionine + (R,S)-Tetrahydrobenzylisoquinoline <=> S-Adenosyl-homocysteine + H+ + N-Methyl-(R,S)-tetrahydrobenzylisoquinoline (rxn03226; conditional)
S-Adenosyl-L-methionine + Norlaudanosoline <=> S-Adenosyl-homocysteine + H+ + 6-O-Methylnorlaudanosoline (rxn03228; conditional)
S-Adenosyl-L-methionine + (S)-Tetrahydroprotoberberine <=> S-Adenosyl-homocysteine + H+ + cis-N-Methyl-(S)-7,8,13,14-tetrahydroprotoberberine (rxn03229; conditional)
1-Alkyl-2-arachidonyl-sn-glycero-3-phosphocholine + 1-Radyl-2-lyso-sn-glycero-3-phosphoethanolamine <=> 1-Alkyl-sn-glycero-3-phosphocholine + 1-Alkyl-2-arachidonyl-sn-glycero-3-phosphoethanolamine (rxn03230; conditional)
NAD + 4-Androsten-11beta-ol-3,17-dione <=> NADH + H+ + Adrenosterone (rxn03255; gapfilling)
NADP + GDP-L-rhamnose <=> NADPH + H+ + GDP-4-oxo-L-rhamnose (rxn03269; gapfilling)
4-Carboxy-4-hydroxy-2-oxoadipate <=> H2O + 4-Carboxy-2-oxo-3-hexenedioate (rxn03272; conditional)
NADPH + O2 + H+ + 5-Cholestene <=> H2O + NADP + 5,6beta-Epoxy-5beta-cholestane (rxn03277; conditional)
NAD + 5beta-Cholestane-3alpha,7alpha,26-triol <=> NADH + H+ + 3alpha,7alpha-Dihydroxy-5beta-cholestan-26-al (rxn03282; conditional)
  requires: alcohol dehydrogenase (EC 1.1.1.1)
Glycine + Chenodeoxyglycocholoyl-CoA <=> CoA + 2 H+ + Chenodeoxyglycocholate (rxn03298; gapfilling)
NAD + Tetrahydrocorticosterone <=> NADH + H+ + 5beta-Pregnane-3alpha,21-diol-11,20-dione (rxn03309; gapfilling)
H2O + 2-Hydroxyhepta-2,4-dienedioate <=> 4-Hydroxy-2-ketopimelate (rxn03347; conditional)
4-(2-Amino-5-hydroxyphenyl)-2,4-dioxobutanoate <=> H2O + 6-Hydroxykynurenate (rxn03363; gapfilling)
CO2 + 5-(2'-Formylethyl)-4,6-dihydroxypicolinate <=> 2 H+ + 5-(3'-Carboxy-3'-oxopropyl)-4,6-dihydroxypicolinate (rxn03367; gapfilling)
ATP + Adenylylselenate <=> ADP + H+ + 3'-Phosphoadenylylselenate (rxn03372; conditional)
NADPH + O2 + H+ + 2-Hexaprenylphenol <=> H2O + NADP + 2-Hexaprenyl-6-hydroxyphenol (rxn03388; conditional)
Retinene 2 <=> 11-cis-Dehydroretinal (rxn03416; gapfilling)
H+ + 4-Hydroxy-L-threonine <=> CO2 + 3-Aminopropane-1,2-diol (rxn03447; conditional)
H2O + CPD-19631 <=> Galactose + GA2 (rxn03462; conditional)
  requires: beta-galactosidase (EC 3.2.1.23)
NAD + Galactitol 1-phosphate <=> NADH + H+ + L-Tagatose 6-phosphate (rxn03489; conditional)
  requires: galactitol-1-phosphate 5-dehydrogenase (EC 1.1.1.251)
NADH + O2 + 2 H+ + Quinolin-4-ol <=> H2O + NAD + Quinoline-3,4-diol (rxn03494; conditional)
  requires: 4-hydroxyquinoline 3-monooxygenase (EC 1.14.13.62)
O2 + 2-Methylquinoline-3,4-diol <=> H+ + CO + N-Acetylanthranilate (rxn03495; conditional)
  requires: 3-hydroxy-2-methylquinolin-4-one 2,4-dioxygenase (EC 1.13.11.48)
NADH + O2 + H+ + 2-Quinolone <=> NAD + 2,5,6-Trihydroxy-5,6-dihydroquinoline (rxn03497; conditional)
NADH + O2 + H+ + 2-Quinolone <=> H2O + NAD + Quinolin-2,8-diol (rxn03498; conditional)